hypothetical protein (PA3125)

Organism: Pseudomonas aeruginosa PAO1
Location: Unknown
General function: lipid metabolic process
Specific function: hydrolase activity, acting on ester bonds, hydrolase activity

Gene Ontology
Function: hydrolase activity, acting on ester bonds; hydrolase activity
Process: lipid metabolic process